Organism: Symbiobacterium thermophilum (strain DSM 24528 / JCM 14929 / IAM 14863 / T)

Member: Lipoprotein signal peptidase, gene lspA (STH1242), UniProt Q67Q16, EC 3.4.23.36
  Release of signal peptides from bacterial membrane prolipoproteins. Hydrolyzes -Xaa-Yaa-Zaa-|-(S,diacylglyceryl)Cys-, in which Xaa is hydrophobic (preferably Leu), and Yaa (Ala or Ser) and Zaa (Gly or Ala) have small, neutral side chains.
  Location: Cell membrane; Multi-pass membrane protein
  Evidence for the pathway: by sequence model

Pathway: lipoprotein biosynthesis (signal peptide cleavage) (protein modification) in Symbiobacterium thermophilum (strain DSM 24528 / JCM 14929 / IAM 14863 / T).
